TGF-beta-receptor type II homodimer complex
Mus musculus, CORUM

Functions: protein binding; transforming growth factor beta receptor signaling pathway; endoplasmic reticulum
Cell line: COS cells
Purification: cosedimentation through density gradients
Reference: PMID 9472030

Subunits (1):
- Tgfbr2 (transforming growth factor, beta receptor II): TGF-beta receptor type-2
